Caption: Summary of the proposed mechanisms of maternal cognitive impairment associated with gestational diabetes mellitus (GDM). The red ‘X’ and dashed arrows indicate inhibition and negative regulation respectively. Four mechanisms of GDM-induced cognitive impairment are covered here, which are hyperglycemia, insulin resistance, oxidative stress, and inflammation. In hyperglycemic condition, advanced glycation end products (AGEs) are overproduced, leading to oxidative stress, inflammation, and dysfunction of cerebral flow. Dysfunction of cerebral flow can lead to cognitive dysfunction through disruption of blood-brain barrier (BBB) transport mechanism that transport important molecules such as choline into the brain and clears unwanted molecules such as amyloid-β (Aβ) protein. In cases of insulin resistance, the insulin-signaling pathway is inactivated primarily through serine phosphorylation of insulin receptor substance (IRS-1). This inactivates the phosphatidylinositol 3-kinase/protein kinase B (PI3K/AKT) signaling cascade, which blocks the translocation of glucose transporter 4 (GLUT4), decreasing glucose uptake. Additionally, glycogen synthase kinase 3β (GSK3β) is also activated causing the hyperphosphorylation of τ proteins and overexpression of Aβ proteins. Instances such as overexpression of AGEs, insulin resistance and mitochondrial dysfunction can lead to oxidative stress, which cause the overexpression of Aβ. Free fatty acid (FFA) triggers activation of the microglia via nuclear factor kappa β (NF-κB) signaling production of pro-inflammatory cytokines (tumor necrosis factor α; TNF-α, interleukin 1β; IL-1β, interleukin 6; IL-6) additionally, Aβ induces the production of Nuclear factor-kappa β; NF-κβ, which also releases pro-inflammatory cytokines.
Paper: Maternal Cognitive Impairment Associated with Gestational Diabetes Mellitus—A Review of Potential Contributing Mechanisms. Cini Mathew John, et al. Int J Mol Sci. 2018 Dec;19(12):3894. PMC6321050, F1
Pathway figure: Summary of the proposed mechanisms of maternal cognitive impairment associated with gestational diabetes mellitus (GDM)
